Pathway: (S)-allantoin degradation
Organism: Salmonella choleraesuis (strain SC-B67)

Class: Nitrogen metabolism

Sub-pathway: allantoate from (S)-allantoin
Step 1 of 1: Allantoinase, gene allB (SCH_0562), UniProt Q57S43, EC 3.5.2.5
  (S)-allantoin + H2O = allantoate + H(+) [RHEA:17029]
  Cofactors: Zn(2+)
  Evidence for the pathway: by sequence model
